Relations of Homo sapiens TIA1 in Comparative Toxicogenomics Database, through Pathway Commons
This database curates links between chemicals and genes. Its gene-to-gene pairs are inferred by rule, often only because both genes are linked to the same chemical, so the cited papers may not show a direct effect.

TIA1 has its expression controlled by FGF2 [PMID 37664457]; INS [PMID 28628672]; NOG [PMID 27188386].
TIA1 has its state changed by ABCB1 [PMID 25728017, 28903495]; ALAD [PMID 16341691, 19515364, 20510440, 28903495, 30025905, 30081045]; ALDH2 [PMID 28212632, 28903495]; AQP7 [PMID 11972053, 32406909]; AQP9 [PMID 11972053, 19341753, 28798983, 31585128, 32406909]; AS3MT [PMID 28537708, 32406909]; BACH1 [PMID 28903495, 36096218]; CTSL [PMID 23968587, 32406909]; GCLM [PMID 25728017, 28903495]; GSTO1 [PMID 16930657, 32406909]; GSTT1 [PMID 25728017, 28903495]; HECTD4 [PMID 28212632, 28903495]; MT2A [PMID 22005883, 28903495]; MYL2 [PMID 28212632, 28903495]; PNP [PMID 12928150, 19248796, 32406909]; SLC11A2 [PMID 25483413, 28903495]; SLC3A1 [PMID 18845132, 31585128]; SLC4A7 [PMID 17687451, 28903495]; SLCO1B1 [PMID 16479312, 32406909]; STIM1 [PMID 24953315, 28903495]; TRPC1 [PMID 24953315, 28903495]; VDR [PMID 19515364, 20692022, 23433214, 28903495].
TIA1 is affected by (-)-epigallocatechin 3-gallate [PMID 22079256]; 17beta-estradiol [PMID 31614463]; 2-methylcholine [PMID 21179406]; 3',5'-cyclic UMP; 3-isobutyl-1-methyl-7H-xanthine [PMID 28628672]; 4,4'-sulfonyldiphenol [PMID 28628672]; 5-aza-2'-deoxycytidine [PMID 17064661]; Aroclor 1254 [PMID 16934159, 23650126]; Copper [PMID 20971185]; Gold [PMID 25523186]; N-[2-amino-6-[(4-fluorophenyl)methylamino]-3-pyridinyl]carbamic acid ethyl ester [PMID 9804146]; Selenium [PMID 19244175]; Vitamin E [PMID 19244175]; acrolein [PMID 32699268]; aflatoxin B1 [PMID 27153756]; all-trans-retinoic acid [PMID 16166294]; alpha-pinene [PMID 32699268]; aristolochic acid A [PMID 33212167]; arsenite(3-) [PMID 32406909]; benzo[a]pyrene [PMID 26238291]; benzo[a]pyrene diol epoxide I [PMID 20018196, 26238291]; bisphenol A [PMID 21786754, 29275510, 30903817, 32156529, 33376534, 36737804]; cadmium atom [PMID 35301059]; cyclosporin A [PMID 25562108, 27989131]; depsipeptide [PMID 17064661].
TIA1 is affected by dexamethasone [PMID 28628672]; dicrotophos [PMID 28302478]; disodium selenite [PMID 31585128]; dorsomorphin [PMID 27188386]; doxorubicin [PMID 16404146, 29803840]; ethanol [PMID 29432896]; formaldehyde [PMID 23649840]; genistein [PMID 15256057]; hydrogen peroxide [PMID 21179406]; indometacin [PMID 28628672]; ivermectin [PMID 32959892]; lead(0) [PMID 28903495]; methyl methanesulfonate [PMID 23649840]; methylisothiazolinone [PMID 31629900]; methylmercury chloride [PMID 28001369]; nickel dichloride [PMID 17312168]; ozone [PMID 32699268]; paracetamol [PMID 21420995, 33387578]; pateamine [PMID 16951406]; potassium chromate [PMID 22079256]; quercetin [PMID 21632981]; ribonucleotide; selenic acid [PMID 31585128]; selenomethionine [PMID 31585128]; sodium arsenite [PMID 16951406, 19171178, 28595984, 30404558, 34032870].
TIA1 is affected by sunitinib [PMID 31533062]; temozolomide [PMID 31758290]; tert-butyl hydroperoxide [PMID 15336504]; trichostatin A [PMID 15901671, 26272509, 27188386]; urethane [PMID 28818685]; valproic acid [PMID 15901671, 21427059, 23179753, 24383497, 25979313, 26272509 and 3 more]; volatile organic compound [PMID 32699268].
TIA1 is in a complex with AGO2; G3BP1; TUBA4A.